MNXR164181: L-proline--[L-prolyl-carrier protein] ligase

Reaction: a holo-[PltL prolyl-carrier protein] (MNXM1089766) + L-proline (MNXM114) + ATP (MNXM3) = an L-prolyl-[PltL prolyl-carrier protein] (MNXM1089805) + diphosphate (MNXM11) + AMP (MNXM728294)
Mass and charge balanced.
Compounds:
- a holo-[PltL prolyl-carrier protein] (MNXM1089766; metacycM:Holo-PltL), C14H25N3O8PS*2, charge -1, SMILES [*]N[C@@H](COP(=O)([O-])OCC(C)(C)[C@@H](O)C(=O)NCCC(=O)NCCS)C([*])=O
- L-proline (MNXM114; chebi:60039), C5H9NO2, charge 0, SMILES O=C([O-])[C@@H]1CCC[NH2+]1
- ATP (MNXM3; chebi:30616), C10H12N5O13P3, charge -4, SMILES NC1=NC=NC2=C1N=CN2[C@@H]1O[C@H](COP(=O)([O-])OP(=O)([O-])OP(=O)([O-])[O-])[C@@H](O)[C@H]1O
- an L-prolyl-[PltL prolyl-carrier protein] (MNXM1089805; metacycM:PltL-L-proline), C19H33N4O9PS*2, charge 0, SMILES [*]N[C@@H](COP(=O)([O-])OCC(C)(C)[C@@H](O)C(=O)NCCC(=O)NCCSC(=O)[C@@H]1CCC[NH2+]1)C([*])=O
- diphosphate (MNXM11; chebi:33019), HO7P2, charge -3, SMILES [H]OP(=O)([O-])OP(=O)([O-])[O-]
- AMP (MNXM728294; chebi:456215), C10H12N5O7P, charge -2, SMILES NC1=NC=NC2=C1N=CN2[C@@H]1O[C@H](COP(=O)([O-])[O-])[C@@H](O)[C@H]1O
EC numbers: 6.2.1.53 (L-proline--[L-prolyl-carrier protein] ligase)

The same reaction in each source database:
- MetaCyc RXN-19065: L-proline + a holo-[PltL prolyl-carrier protein] + ATP => an L-prolyl-[PltL prolyl-carrier protein] + AMP + diphosphate
